Organism: Dechloromonas aromatica (strain RCB)

Sub-pathway: N-acetyl-alpha-D-glucosamine 1-phosphate from alpha-D-glucosamine 6-phosphate (route II)
Step 2 of 2: Bifunctional protein GlmU, gene glmU (Daro_0220), UniProt Q47JK2, EC 2.7.7.23, 2.3.1.157
  alpha-D-glucosamine 1-phosphate + acetyl-CoA = N-acetyl-alpha-D-glucosamine 1-phosphate + CoA + H(+) [RHEA:13725]
  N-acetyl-alpha-D-glucosamine 1-phosphate + UTP + H(+) = UDP-N-acetyl-alpha-D-glucosamine + diphosphate [RHEA:13509]
  Cofactors: Mg(2+)
  Location: Cytoplasm
  Function: Catalyzes the last two sequential reactions in the de novo biosynthetic pathway for UDP-N-acetylglucosamine (UDP-GlcNAc). The C-terminal domain catalyzes the transfer of acetyl group from acetyl coenzyme A to glucosamine-1-phosphate (GlcN-1-P) to produce N-acetylglucosamine-1-phosphate (GlcNAc-1-P), which is converted into UDP-GlcNAc by the transfer of uridine 5-monophosphate (from uridine 5-triphosphate), a reaction catalyzed by the N-terminal domain.
  Evidence for the pathway: by sequence model

Sub-pathway: UDP-N-acetyl-alpha-D-glucosamine from N-acetyl-alpha-D-glucosamine 1-phosphate
Step 1 of 1: Bifunctional protein GlmU, gene glmU (Daro_0220), UniProt Q47JK2, EC 2.7.7.23, 2.3.1.157
  alpha-D-glucosamine 1-phosphate + acetyl-CoA = N-acetyl-alpha-D-glucosamine 1-phosphate + CoA + H(+) [RHEA:13725]
  N-acetyl-alpha-D-glucosamine 1-phosphate + UTP + H(+) = UDP-N-acetyl-alpha-D-glucosamine + diphosphate [RHEA:13509]
  Cofactors: Mg(2+)
  Location: Cytoplasm
  Evidence for the pathway: by sequence model

Pathway: UDP-N-acetyl-alpha-D-glucosamine biosynthesis (nucleotide-sugar biosynthesis) in Dechloromonas aromatica (strain RCB).
